Organism: Homo sapiens
Location: Cell membrane; Peripheral membrane protein; Peripheral membrane protein; Endosome membrane; Cytoplasmic side
General function: Involved in GTPase activity
Specific function: Plays a role in membrane reorganization in response to nucleotide hydrolysis. Binds to liposomes and deforms them into tubules. Plays a role in membrane trafficking between the plasma membrane and endosomes. Important for the internalization of GLUT4. Required for normal fusion of myoblasts to skeletal muscle myotubes. Binds ATP; does not bind GTP
Domains: Dynamin_N (PF00350)

Associated metabolites
Guanosine triphosphate

Gene Ontology
Function: cation binding; gtpase activity; gtp binding; guanyl ribonucleotide binding; guanyl nucleotide binding; nucleoside-triphosphatase activity; purine nucleotide binding; pyrophosphatase activity; hydrolase activity, acting on acid anhydrides, in phosphorus-containing anhydrides; hydrolase activity, acting on acid anhydrides; calcium ion binding; hydrolase activity; catalytic activity; nucleotide binding; binding; metal ion binding; ion binding

References
PMID 14702039, PMID 15489334, PMID 18669648, PMID 15302935, PMID 17081983, PMID 15242332, PMID 18220336, PMID 18318008, PMID 10673336, PMID 17233914, PMID 18502764

Protein: EH domain-containing protein 2 (gene EHD2, UniProt Q9NZN4, HMDBP08373, locus 19q13.3); also called PAST homolog 2